# 2,6-dihydroxypyridine,NADH:oxygen oxidoreductase (3-hydroxylating)
KEGG reaction R04130

Equation:
2,6-Dihydroxypyridine + Oxygen + NADH + H+ <=> 2,3,6-Trihydroxypyridine + NAD+ + H2O

Compounds:
  H2O (C00001, H2O)
  NAD+ (C00003, C21H28N7O14P2)
  NADH (C00004, C21H29N7O14P2)
  Oxygen (C00007, O2)
  H+ (C00080, H)
  2,6-Dihydroxypyridine (C03056, C5H5NO2)
  2,3,6-Trihydroxypyridine (C03458, C5H5NO3)

Substrate-product pairs:
  NAD+ / NADH (RC00001)
  2,6-Dihydroxypyridine / 2,3,6-Trihydroxypyridine (RC00046)

Pathways:
  Nicotinate and nicotinamide metabolism (map00760)
  Microbial metabolism in diverse environments (map01120)

Enzymes:
  2,6-dihydroxypyridine 3-monooxygenase (EC 1.14.13.10)

Orthologs:
  2,6-dihydroxypyridine 3-monooxygenase (dhpH, K19189)

Cross-references:
  RHEA: 16920
